IL-20
Type: peptide

Targets:
Interleukin-20 receptor [IL20RA|IL20RB] (agonist; human)
Interleukin-22α1/20β heteromer [IL20RB|IL22RA1] (agonist; human)